MNXR190866: Cytidine transport in via proton symport

Reaction: PMF [side 1] + cytidine [side 1] = PMF [side 2] + cytidine [side 2]
Mass and charge balanced. Transport between compartments.

The same reaction in each source database:
- BiGG CYTDt2 (Cytidine transport in via proton symport): Cytidine [cytosol] + H+ [cytosol] = Cytidine [extracellular] + H+ [extracellular]
- BiGG CYTDt2pp (Cytidine transport in via proton symport (periplasm)): Cytidine [cytosol] + H+ [cytosol] = Cytidine [periplasm] + H+ [periplasm]
- MetaCyc TRANS-RXN-108B (cytidine:proton symport): H+ [outside] + cytidine [outside] => H+ [inside] + cytidine [inside]
- Rhea 29983: cytidine(in) + H(+)(in) = cytidine(out) + H(+)(out)
- ModelSEED rxn05198 (Transport of cytidine, extracellular; Cytidine ion-coupled transport; TRANS-RXN-108B.cp; Transport of cytidine; U176; cytidine transport in via proton symport; cytidine transport in via proton symport, reversible; cytidine:proton symport; cytidinetransportinviaprotonsymport): H+ [outside] + Cytidine [outside] = H+ [inside] + Cytidine [inside]
- ModelSEED rxn08289 (TRANS-RXN-108B.cp; Cytidine ion-coupled transport; Transport of cytidine; cytidine transport in via proton symport; cytidine transport in via proton symport, reversible; cytidine:proton symport; cytidinetransportinviaprotonsymport): H+ [outside] + Cytidine [outside] = H+ [inside] + Cytidine [inside]
- VMH CYTDt2: h [extracellular] + Cytidine [extracellular] => h [cytosol] + Cytidine [cytosol]
- VMH CYTDt2pp: h [periplasm] + Cytidine [periplasm] => h [cytosol] + Cytidine [cytosol]
- VMH CYTDt2r: h [extracellular] + Cytidine [extracellular] => h [cytosol] + Cytidine [cytosol]
- VMH CYTDt2rpp: h [periplasm] + Cytidine [periplasm] => h [cytosol] + Cytidine [cytosol]
